Evaluation of Adverse Effects of Resorbable Hyaluronic Acid Fillers: Determination of Macrophage Responses
Evaluation of Adverse Effects of Resorbable Hyaluronic Acid Fillers: Determination of Macrophage Responses. Wim H. De Jong, et al. Int J Mol Sci. 2022 Jul;23(13):7275. PMC9266407, F3

Visualization of gene expression changes for M0 macrophages derived from THP-1 cells exposed to RIVM preparations and Bio-Alcamid® extracts on the cell cycle pathway. Cells were exposed for 24 h to extracts of the various HA fillers. At 24 h, the cells were harvested and RNA isolated for cDNA preparation and microarray gene analysis.

Automatic matches of the figure's words to Homo sapiens gene names (unchecked): MYC, COMA, TW, ANAPC2, COCH
Automatic matches of the figure's words to Mus musculus gene names (unchecked): Myc, ap, Coc, Anapc2, smc, Coch
